Type: synthetic organic

Targets:
1. isocitrate dehydrogenase (NADP(+)) 1 [IDH1] (inhibitor, inhibition; pIC50 7.0; human)
2. isocitrate dehydrogenase (NADP(+)) 1 [IDH1] (inhibitor, inhibition; pIC50 8.2; human)
3. isocitrate dehydrogenase (NADP(+)) 2 [IDH2] (inhibitor, inhibition; pIC50 6.1; human)

Ligand: LY3410738